XylR regulon
Bacillus halodurans C-125, RegPrecise 3

Biological process: Xylose utilization
Effector: Xylose
Regulator family: ROK
Regulator locus tag: BH2758
Regulog: XylR - Bacillales
Regulator type: Transcription factor
Regulation mode: repressor
Size: 12 genes in 4 operons
Method: comparative genomics reconstruction; positions are relative to the first gene's start codon

Regulated operons:
Operon xynA
  Site: AGTTTGTTCACTGGATCAACTAAGT at -192 (score 5.8)
  xynA (BH2120): Endo-1,4-beta-xylanase A precursor (EC 3.2.1.8)
Operon xylR
  Site: ACTTAGTTTATTCAATAGACAAACT at -151 (score 6.7)
  xylR (BH2758): Transcriptional repressor of the xylose metabolism, ROK family
Operon BH3678-BH3679-BH3680-BH3681-BH3682-xynB-BH3684
  Site: ACTTTGTTTAATGGTAAAACAAAGT at -165 (score 6.1)
  BH3678: Two-component sensor histidine kinase
  BH3679: Two component transcriptional regulator, AraC family
  BH3680: Predicted beta-xyloside ABC transporter, substrate-binding component
  BH3681: Predicted beta-xyloside ABC transporter, permease component
  BH3682: Predicted beta-xyloside ABC transporter, ATP-binding component
  xynB (BH3683): Beta-xylosidase (EC 3.2.1.37)
  BH3684: Putative permease
Operon xylA-xylB-galM
  Site: AGTTTGTCTATTGAATAAACTAAGT at -102 (score 6.7)
  xylA (BH2757): Xylose isomerase (EC 5.3.1.5)
  xylB (BH2756): Xylulose kinase (EC 2.7.1.17)
  galM (BH2755): Aldose 1-epimerase (EC 5.1.3.3)
